MNXR181843: aldehyde dehydrogenase [NAD(P)+]

Reaction: 16,19-octacosadienal + NADP(+) + H2O = octacosanoic acid + NADPH
Not balanced or not checked.
Compounds:
- 16,19-octacosadienal (MNXM33509; metacycM:CPD-8468), C28H52O, charge 0, SMILES CCCCCCCC/C=C/C/C=C/CCCCCCCCCCCCCCC=O
- NADP(+) (MNXM5; chebi:58349), C21H25N7O17P3, charge -3, SMILES NC(=O)C1=CC=C[N+]([C@@H]2O[C@H](COP(=O)([O-])OP(=O)([O-])OC[C@H]3O[C@@H](N4C=NC5=C4N=CN=C5N)[C@H](OP(=O)([O-])[O-])[C@@H]3O)[C@@H](O)[C@H]2O)=C1
- H2O (WATER; mnx:WATER), H2O, charge 0, SMILES [H]O[H]
- octacosanoic acid (MNXM62506; chebi:31001), C28H56O2, charge 0, SMILES CCCCCCCCCCCCCCCCCCCCCCCCCCCC(=O)O
- NADPH (MNXM738702; chebi:57783), C21H26N7O17P3, charge -4, SMILES NC(=O)C1=CN([C@@H]2O[C@H](COP(=O)([O-])OP(=O)([O-])OC[C@H]3O[C@@H](N4C=NC5=C4N=CN=C5N)[C@H](OP(=O)([O-])[O-])[C@@H]3O)[C@@H](O)[C@H]2O)C=CC1
EC numbers: 1.2.1.5 (aldehyde dehydrogenase [NAD(P)(+)])

The same reaction in each source database:
- ModelSEED rxn36529 (aldehyde dehydrogenase [NAD(P)+]; ALDEHYDE-DEHYDROGENASE-NADORNOP+-RXN.c.metaexp.CPD-7833_CPD-8468_NADP_NADPH; ALDH; aldehyde:NAD(P)+ oxidoreductase): H2O + NADP + 2 H+ + 16,19-octacosadienal = NADPH + montanate
